Protein: DNAJB8 (DnaJ heat shock protein family (Hsp40) member B8)
Species: Homo sapiens
Database: PhosphoSitePlus regulatory sites
Protein type: Chaperone
UniProt: Q8NHS0

Modified sites with a known effect (2):
- K216 acetylation: VEEDGQLkSVTVNGK | function: activity, induced | PMID 20159555
- K223 acetylation: KSVTVNGkEQLKWMD | function: activity, induced | PMID 20159555
